Organism: Bos taurus
Type: enzyme
EC: 2.7.4.6, 2.7.4.18, 2.7.13.3, 2.7.11.1, 3.1.11.-, 3.1.24.-
General function: Nucleotide transport and metabolism
Specific function: Major role in the synthesis of nucleoside triphosphates other than ATP. Possesses nucleoside-diphosphate kinase, serine/threonine-specific protein kinase, geranyl and farnesyl pyrophosphate kinase, histidine protein kinase and 3'-5' exonuclease activities. Involved in cell proliferation, differentiation and development, signal transduction, G protein-coupled receptor endocytosis, and gene expression. Required for neural development including neural patterning and cell fate determination.

## Associated metabolites
Pyrophosphate; Magnesium; ADP

Protein: Nucleoside diphosphate kinase A 2 (gene NME1-2, UniProt P52175, BMDBP00518)